Drug: Amoxapine (JP18/USP/INN)
KEGG drug D00228
Also called: Asendin (TN)

Properties:
Formula: C17H16ClN3O
Exact mass: 313.0982
Mol weight: 313.78

Efficacy:
Antidepressant, Serotonin-noradrenaline reuptake inhibitor (SNRI)

Diseases:
Depression

Targets:
SLC6A4 (HTT)
SLC6A2 (NAT1)

Pathways of the targets:
Synaptic vesicle cycle (hsa04721)
Serotonergic synapse (hsa04726)

Metabolism:
Enzyme: CYP2D6

Class:
Neuropsychiatric agent
DG01730  Non-selective monoamine reuptake inhibitor
DG01728  Tricyclic antidepressant
Metabolizing enzyme substrate
DG01644  CYP2D6 substrate

Classification:
Anatomical Therapeutic Chemical (ATC) classification > N NERVOUS SYSTEM > N06 PSYCHOANALEPTICS > N06A ANTIDEPRESSANTS > N06AA Non-selective monoamine reuptake inhibitors > N06AA17 Amoxapine
USP drug classification > Antidepressants > Tricyclics > Amoxapine
Therapeutic category of drugs in Japan > 1  Agents affecting nervous system and sensory organs > 11  Agents affecting central nervous system > 117  Psychotropics > 1179  Others
Drug groups > Neuropsychiatric agent > DG01730  Non-selective monoamine reuptake inhibitor
Drug groups > Neuropsychiatric agent > DG01728  Tricyclic antidepressant
Drug groups > Metabolizing enzyme substrate > DG01644  CYP2D6 substrate
Drug classes > Neuropsychiatric agent > DG01730  Non-selective monoamine reuptake inhibitor
Target-based classification of drugs > Transporters > Solute carrier family > SLC6 > SLC6A2 (NAT1)
Target-based classification of drugs > Transporters > Solute carrier family > SLC6 > SLC6A4 (HTT)
Drugs listed in the Japanese Pharmacopoeia > Chemicals
Drug metabolizing enzymes and transporters [br08309.html] > Drug metabolizing enzymes

Comment:
Therapeutic category: 1179
ATC code: N06AA17
Product: D00228<JP/US>

Cross-references:
CAS: 14028-44-5
PubChem: 7847295
ChEBI: 2675
LigandBox: D00228
NIKKAJI: J3.129A
